# GHRP-6
Type: peptide

Targets:
- ghrelin receptor [GHSR] (agonist, full agonist; pEC50 8.3; human; Calcium release; PMID 15905359)
- ghrelin receptor [Ghsr] (agonist, full agonist; pKi 8.8; rat; PMID 9092793)
- ghrelin receptor [GHSR] (agonist, full agonist; pEC50 9.1; human; IP3 accumulation; PMID 15905359)
- ghrelin receptor [GHSR] (agonist, full agonist; pKd 6.6-8.8; human; PMID 9092793, 15905359)